pentatricopeptide repeat domain-containing protein 2
KEGG ortholog K17711
Symbol: PTCD2

Functional classification:
  KEGG Orthology (KO) > Brite Hierarchies > Protein families: genetic information processing > Mitochondrial biogenesis
  Mitochondrial biogenesis > Mitochondrial DNA transcription, translation, and replication factors > Mitochondrial transcription and translation factors > Other mitochondrial DNA transcription and translation factors

Genes in model organisms:
  Homo sapiens (human): PTCD2
  Mus musculus (house mouse): Ptcd2
  Rattus norvegicus (rat): Ptcd2
  Danio rerio (zebrafish): ptcd2

References:
  Xu F et al. Disruption of a mitochondrial RNA-binding protein gene results in decreased cytochrome b expression and a marked reduction in ubiquinol-cytochrome c reductase activity in mouse heart mitochondria. Biochem J 416:15-26 (2008) doi:10.1042/BJ20080847
